MNXR156247: CDP-ethanolamine: diacylglycerol ethanolamine phosphotransferase (14:0/16:1(9Z))

Reaction: 1,2-Diacyl-sn-glycerol(14:0/16:1(9Z)) + CDP-ethanolamine = Phosphatidylethanolamine(14:0/16:1(9Z)) + CMP
Not balanced or not checked.
Compounds:
- 1,2-Diacyl-sn-glycerol(14:0/16:1(9Z)) (MNXM1091499; biggM:12dgr1401619Z)
- CDP-ethanolamine (MNXM1103456; chebi:57876), C11H19N4O11P2, charge -1, SMILES NC1=NC(=O)N([C@@H]2O[C@H](COP(=O)([O-])OP(=O)([O-])OCC[NH3+])[C@@H](O)[C@H]2O)C=C1
- Phosphatidylethanolamine(14:0/16:1(9Z)) (MNXM1093836; biggM:pe1401619Z)
- CMP (MNXM1103302; chebi:60377), C9H12N3O8P, charge -2, SMILES NC1=NC(=O)N([C@@H]2O[C@H](COP(=O)([O-])[O-])[C@@H](O)[C@H]2O)C=C1

The same reaction in each source database:
- BiGG ETHAPT_MYRS_HDE_c (CDP-ethanolamine: diacylglycerol ethanolamine phosphotransferase (14:0/16:1(9Z))): CMP C9H12N3O8P + H+ + Phosphatidylethanolamine(14:0/16:1(9Z)) = CDPethanolamine C11H19N4O11P2 + 1,2-Diacyl-sn-glycerol(14:0/16:1(9Z))
